Reaction: NADH:ubiquinone oxidoreductase
KEGG reaction R02163

[Equation]
Ubiquinol + NAD+ <=> Ubiquinone + NADH + H+

[Compounds]
NAD+ (C00003, C21H28N7O14P2)
NADH (C00004, C21H29N7O14P2)
H+ (C00080, H)
Ubiquinol (C00390, C14H20O4(C5H8)n)
Ubiquinone (C00399, C14H18O4(C5H8)n)

[Substrate-product pairs]
NAD+ / NADH (RC00001)
Ubiquinol / Ubiquinone (RC00061)

[Enzymes]
NADH:quinone reductase (non-electrogenic) (EC 1.6.5.9)

[Cross-references]
RHEA: 23155
